Ortholog: FPRL1 inhibitory protein
KEGG ortholog K14203
Symbol: flr, flipr

[Pathways]
- Staphylococcus aureus infection (map05150)

[References]
- Prat C et al. A new staphylococcal anti-inflammatory protein that antagonizes the formyl peptide receptor-like 1. J Immunol 177:8017-26 (2006) PMID:17114475
